Schematic diagram showing the interaction of the p75NTR and TrkB signaling pathways
Proneurotrophins, Seizures, and Neuronal Apoptosis. Wilma J. Friedman. Neuroscientist. ;16(3):244-252. PMC2956880, F4

Schematic diagram showing the interaction of the p75NTR and TrkB signaling pathways. Activation of p75NTR blocks signaling from TrkB downstream of the receptor, allowing the apoptotic pathway to proceed.

Automatic matches of the figure's words to Homo sapiens gene names (unchecked): BDNF, GAB1, UNK, BAD, APAF1
Automatic matches of the figure's words to Mus musculus gene names (unchecked): Bdnf, Gab1, Unk, Bad, Apaf1
